Candidate Homo sapiens genes, from OCR of the figure and alias matching: TNF, IL16, MSC, JAK2, STAT3, MYC, NMI

Caption: Proposed mechanism of action of mesenchymal stem cells in the vestibular microenvironment. Mice were first prophylactically infused with mesenchymal stem cells (MSCs). After that, the motion sickness (MS) model was established at specified time points. At this time, pro-inflammatory cytokines in the vestibular environment of mice were released. MSCs were stimulated by these cytokines to secrete interleukin-10 (IL-10). Then, IL-10 receptors on fibrocytes in the cochlear lateral wall were triggered to activate the JAK2/STAT3 signaling pathway. Finally, the sensitivity of the vestibular cortex was reduced. IL: Interleukin; TNF-α: Tumor necrosis factor-alpha; MSCs: Mesenchymal stem cells; SOCS: Suppressor of cytokine signalling; Myc: Myelocytomatosis oncogene; CTFs: C-terminal fragments.
Paper: Prior transfusion of umbilical cord mesenchymal stem cells can effectively alleviate symptoms of motion sickness in mice through interleukin 10 secretion. Hua-Su Zhu, et al. World J Stem Cells. 2021 Feb 26;13(2):177-192. PMC7933988, F7
Pathway figure: Action of mesenchymal stem cells in the vestibular microenvironment
